TWEAK killing
TWEAK-FN14 signaling induces lysosomal degradation of a cIAP1–TRAF2 complex to sensitize tumor cells to TNFα. James E. Vince, et al. J Cell Biol. 2008 Jul 14;182(1):171-184. PMC2447903, Figure 8

Model for TWEAK killing. TWEAK binding to FN14 induces the recruitment of a cIAP1–TRAF2 complex. This complex is then targeted for lysosomal degradation by the MVB pathway. The loss of cIAP1 or TRAF2 induces the stabilization of NIK and subsequent activation of noncanonical NF-κB. The canonical NF-κB pathway is also activated in response to TWEAK. Activation of NF-κB drives autocrine TNFα production in TWEAK-sensitive cell lines. The loss of cellular cIAP1 and TRAF2 by FN14 signaling prevents their recruitment to TNF-R1 upon autocrine TNFα binding, and this promotes the formation of a death-inducing complex and apoptotic signaling.

Candidate Homo sapiens genes, from OCR of the figure and alias matching: TRADD, TRAF2, TRAF3, FADD
